flavin biosynthesis IV (mammalian)

Organism: Homo sapiens
Source: HumanCyc (Pathway Commons 12) PWY66-366

This short pathway is critical for the conversion of dietary riboflavin (vitamin B12) to the redox cofactors FMN and FAD in animals. These two reactions are carried out in bacteria by a single multifunctional enzyme that is unrelated to the human hs08520-monomer, for this reason the bacterial FAD synthetase activity has been proposed as a potential target for a new class of antibiotics (PMID 12142426). In animals, these enzymatic activities are carried out by two enzymes encoded by distinct genes; however protein isolation and purification studies have revealed that the two enzymes are often tightly associated. This is interesting in that a mitochondrial targeted isozyme of FAD synthetase has been identified (PMID 20060505), while no mitochondria targeted Riboflavin kinase has yet been identified. Riboflavin kinase responds to thyroid hormone stimulation and regulates the absorption of extracellular riboflavin (PMID 2163401) (PMID 2982328). Additional, non-enzymatic functions suggest that this short pathway may regulate additional cellular functions beyond supplying enzymic cofactors. The recent finding that Riboflavin kinase can act as a scaffold to facilitate the association of TNF Receptor 1 and the NADPH Oxidase 1 (Nox1) indicates novel roles for this pathway in innate immunity and disease responses (PMID 19641494).
Evidence (PubMed): 2163401, 12142426, 19641494, 2982328, 20060505

Steps in order:

Step 1. riboflavin + ATP → ADP + FMN + H+
riboflavin + ATP => FMN + H+ + ADP
Takes place in: cytosol
Catalyst: riboflavin kinase (RFK) (EC 2.7.1.26)
Evidence (PubMed): 12623014
Leads to: step 2

Step 2. ATP + FMN + H+ → FAD + diphosphate
ATP + FMN + H+ => diphosphate + FAD
Takes place in: cytosol
Catalyst: FAD synthetase (FLAD1) (EC 2.7.7.2)
Evidence (PubMed): 3034893

Genes (2): FLAD1, RFK